TGFBeta-mediated signaling and transcriptional regulation in pancreatic development and cancer
TGFβ-mediated signaling and transcriptional regulation in pancreatic development and cancer. Volker Ellenrieder, et al. Curr Opin Gastroenterol. ;17(5):434-440. PMC3733232, Figure 3

Hypersensitive Ras and its downstream mediator kinase Erk block transforming growth factor-β (TGFβ) signaling through phosphorylation of the receptor Smads S2/S3 and thereby inhibit the complex formation with Smad4. In addition, EGF-activated Erk MAPkinase phosphorylates TIEG2 and thereby antagonizes its transcriptional repression activity through interfering with the binding of the Sin3A corepressor complex.
